COPS8P2 (Homo sapiens): relations recorded in Comparative Toxicogenomics Database

COPS8P2 is affected by methylparaben [PMID 31745603].